Reaction: H2O + Holo-[acyl-carrier protein] <-> Apo-[acyl-carrier protein] + 4'-Phosphopantetheine (SABIO-RK)